Statin therapy for coronary heart disease
Pleiotropic use of Statins as non-lipid-lowering drugs. Qijia Zhang, et al. Int J Biol Sci. 2020;16(14):2704-2711. PMC7586431, F3

Statin therapy for coronary heart disease. In the vascular epithelial cells, the key effectors are Rac1 and RhoA protein in the mevalonate pathway, Rac1 can maintain the stability of the cytoskeleton and promote cell migration via regulating NOX, and RhoA protein can keep from the ubiquitin degradation of p27, inhibit cell cycle progression. As the inhibitor of the mevalonate pathway, statins are able to inhibiting the formation of Rac1 and RhoA. Meanwhile, statins can also prevent the transition of G1-S phase through inhibiting CDK2. Moreover, statins inhibit cell proliferation by depressing the transcription of MCM6 and MCM7.

Candidate Homo sapiens genes, from OCR of the figure and alias matching: MCM6, MCM7, RAC1, CDK2, RHOA
Candidate Mus musculus genes, from OCR of the figure and alias matching: Mcm6, Mcm7, Rac1, Cdk2, Rhoa
